hsa-miR-3190-3p
Mus musculus, miRTarBase

Content: experimentally tested microRNA to target interactions; genes are those of the organism named

Weak evidence from HITS-CLIP聽, PMID 24038734 (1):
Tnfrsf10b
